Automatic matches of the figure's words to Homo sapiens gene names (unchecked): MAVS, CARD14, CTD, RNASEL, OASL

Caption: Model of avian and mammalian OASL involvement in RNase L and RIG-I signaling. As a sensor, ancient and enzymatic OASL in birds and mammals contain three aspartic acids (D), which are homologous to D75-D77-D148 in hOAS1 and required to synthesize 2–5As, and three key positively charged amino acids (R/K-K/R-K), which are homologous to R195-K199-K205 in human 2′–5′-oligoadenylate synthetase 1 (OAS1). Both avian and mammalian OASLs develop the potential ability to switch the OAS/RNase L and OASL/RIG-I signaling. In natural, avian OASL activates and magnifies the OAS/RNase L pathway to exert antiviral activity in an UBL-dependent manner, where both its OAS-like domain (OLD) and UBL domains bind dsRNA. While some enzymatic mammalian OASLs activate and magnify the OAS/RNase L pathway to exert antiviral activity in an UBL-independent manner, where only their OLD domains bind dsRNA and synthesizes 2–5A like human OAS1. Some non-enzymatic mammalian OASLs lose 2–5A activity, switch to activate, and enhance RIG-I signaling to inhibit the replications of RNA viruses in a UBL-dependent manner when their three conserved D sites are mutated. Such natural switching between the OAS/RNase L and OASL/RIG-I using OASL molecules were recently, thus, both avian and mammalian OASL may reversibly to activate and magnify one of the above signaling when we introduce mutations at three conserved D sites. Five-pointed star (red): D residue; Five-pointed star (blue): D sites serving as metal ion ligands were mutated to A residue, or E81, E83, and T152 site in hOASL; Four-pointed star (black): three key positively charged amino acids; Four-pointed star (green): three key positively charged amino acids (RKK or KKK) were mutated to E. Abbreviations: OLD, OAS-like domain; UBL, ubiquitin-like domain; ARD, ankyrin repeat domain; KEN, kinase-extension-nuclease domain; CARD, caspase activation and recruitment domain; CTD, carboxy-terminal domain; ISRE, interferon-stimulated response element; MAVS, mitochondrial antiviral signaling protein; IRF, IFN-regulatory factor; ssRNA, single-stranded RNA; dsRNA, double-stranded RNA.
Paper: Molecular Mechanisms for the Adaptive Switching Between the OAS/RNase L and OASL/RIG-I Pathways in Birds and Mammals. Enguang Rong, et al. Front Immunol. 2018;9:1398. PMC6019448, F7
Pathway figure: Avian and mammalian OASL involvement in RNase L and RIG-I signaling
